Transport systems of one family in the Transporter Classification Database (α-Type Channels).

Substrates: potassium(1+), hydron
Protein: WKU61903.1

Protein: T1G4M4

This is The small cysteine-rich viroporin of potato mop-top virus (scv) family (TC 1.A.161).